griseobactin biosynthetic gene cluster from Streptomyces sp. ATCC 700974 (MIBiG BGC0000368)

Organism: Streptomyces sp. ATCC 700974 (NCBI taxon 668825)
Biosynthetic class: NRPS, Type I
Locus: FN545130.1, positions 3182-24298
Annotation: completeness unknown, quality questionable.

Compounds
- griseobactin: bioactivity: siderophore

Assembly line
Modules named Unk have no recorded position, so they may be out of order or listed twice.
Module Unk01 on dhbE (NRPS type1): adenylation selecting 2,3-dihydroxybenzoic acid [Structure-based inference [PMID 19915026]]
Module Unk02 on griE (NRPS type1): adenylation selecting arginine [Structure-based inference [PMID 19915026]]
Module Unk03 on griE (NRPS type1): adenylation selecting threonine [Structure-based inference [PMID 19915026]]

Genes, in cluster order
- dhbG (CBA63655.1): aryl carrier for 2,3-dihydroxybenzoate. predicted role: biosynthetic, additional; domain order PP-binding
- dhbB (CBA63658.1): isochorismatase. predicted role: biosynthetic, additional
- dhbE (CBA63660.1): 2,3-dihydroxybenzoate-AMP ligase. predicted role: biosynthetic, additional; domain order AMP-binding
- dhbC (CBA63662.1): isochorismate synthase. predicted role: biosynthetic; domains EntC
- dhbA (CBA63665.1): 2,3-dihydro-2,3-dihydroxybenzoate dehydrogenase. predicted role: biosynthetic; domain order PKS_KR
- griA (CBA63668.1): siderophore uptake membrane transporter. predicted role: transport
- griB (CBA63671.1): griseobactin esterase. predicted role: biosynthetic, additional; domains Peptidase_S9
- griC (CBA63674.1): MFS griseobactin exporter. predicted role: transport
- griD (CBA63677.1): MbtH-like protein. predicted role: biosynthetic, additional
- griE (CBA63680.1): nonribosomal peptide synthetase NRPS. predicted role: biosynthetic; domain order Condensation_Starter - AMP-binding - PCP - Condensation_LCL - AMP-binding - PCP - Thioesterase
- griF (CBA63682.1): amidohydrolase. predicted role: biosynthetic, additional
- griG (CBA63685.1): griseobactin-binding lipoprotein. predicted role: transport
- griH (CBA63688.1): ATPase of griseobactin uptake ABC transporter. predicted role: transport

References: PMID 19915026